Immp2l (MGI:MGI:2135611)
GO-CAM causal activity model. Organism: Mus musculus.

Annotated activities:
- Immp2l acts causally upstream of or within superoxide metabolic process [mutant phenotype: PMID 21824519]
- Immp2l acts causally upstream of or within mitochondrial respiratory chain complex assembly [mutant phenotype: PMID 21824519]
- Immp2l acts causally upstream of or within intracellular protein localization [sequence alignment: PMID 11254443]
- Immp2l acts causally upstream of or within protein localization to mitochondrion [genetic interaction: PMID 15814844]
- Immp2l acts causally upstream of or within DNA damage response [mutant phenotype: PMID 21824519]
- Immp2l acts causally upstream of or within spermatogenesis [mutant phenotype: PMID 18094351]
- Immp2l acts causally upstream of or within blood circulation [mutant phenotype: PMID 21824519]
- Immp2l acts causally upstream of or within brain development [mutant phenotype: PMID 21824519]
- Immp2l acts causally upstream of or within respiratory electron transport chain [mutant phenotype: PMID 21824519]
- Immp2l acts causally upstream of or within ovarian follicle development [mutant phenotype: PMID 18094351]
- Immp2l acts causally upstream of or within ovulation [mutant phenotype: PMID 18094351]
- Immp2l acts causally upstream of or within cerebellum vasculature development [mutant phenotype: PMID 21824519]
- Immp2l has peptidase activity [mutant phenotype: PMID 18094351]
- Immp2l has signal peptidase activity; input Diablo [genetic interaction: PMID 15814844]
Other statements:
- Immp2l (located in mitochondrial inner membrane) [sequence alignment: PMID 11254443]
- Immp2l (located in mitochondrion) [high throughput direct assay: PMID 18614015]
- Immp2l (part of mitochondrial inner membrane peptidase complex) [genetic interaction: PMID 15814844]